Compound: Gastrin-34
KEGG compound C18187
Also called: Big gastrin

Properties:
- Sequence: Gln Leu Gly Pro Gln Gly Pro Pro His Leu Val Ala Asp Pro Ser Lys Lys Gln Gly Pro Trp Leu Glu Glu Glu Glu Glu Ala Tyr Gly Trp Met Asp Phe
- Type: Peptide
- Organism: Homo sapiens

Classification:
- Compounds with biological roles > Hormones and transmitters > Peptide hormones > Gastrin
- Bioactive peptides > Non-endocrine glands secretion peptides > Gut peptide

Cross-references:
- CAS: 53988-98-0
- PubChem: 96024403
- ChEBI: 75437
